Ligand: Tulp1
Organism: Mus musculus
Protein name: Tubby-related protein 1

Receptors in cell-cell communication lists:
Tyro3 (Tyrosine-protein kinase receptor TYRO3): listed by CellChatDB v2, ConnectomeDB2025, OmniPath ligrecextra; TULP signalling; secreted signaling; inferred from the human pair; PMID 20978472
Axl (Tyrosine-protein kinase receptor UFO): listed by CellChatDB v2, ConnectomeDB2025; TULP signalling; secreted signaling; inferred from the human pair; PMID 20978473, 20978472
Mertk (Tyrosine-protein kinase Mer): listed by CellChatDB v2, ConnectomeDB2025; TULP signalling; secreted signaling; PMID 20978474, 20978472